# Cdc16 (CDC16 cell division cycle 16)

Organism: Mus musculus
Source: UbiBrowser, known E3 ligase substrates

E3 family: Other

Substrates (1):
- Ydjc (YdjC homolog (bacterial)): CDC16 might promote ubiquitination of YDJC since CDC16 comprises a ubiquitin ligase in the APC/C complex; PMID 31485224
